# Serine/threonine-protein kinase pim-3 (gene PIM3, UniProt Q86V86, HMDBP01240, locus 22q13)

Organism: Homo sapiens
Type: enzyme
EC: 2.7.11.1
General function: Involved in protein kinase activity
Specific function: Able to phosphorylate CDKN1B in vitro. Involved in cell cycle progression and suppression of apoptosis. Implicated in proliferation of human hepatoma cell lines
Domains: Pkinase (PF00069)

## Associated metabolites
Adenosine triphosphate; ADP

## Gene Ontology
Function: protein kinase activity; protein serine/threonine kinase activity; nucleoside binding; binding; catalytic activity; transferase activity; transferase activity, transferring phosphorus-containing groups; kinase activity; purine nucleoside binding; adenyl nucleotide binding; adenyl ribonucleotide binding; atp binding
Process: metabolic process; cellular metabolic process; phosphorus metabolic process; protein amino acid phosphorylation; phosphate metabolic process; phosphorylation

## References
PMID 15489334, PMID 10591208, PMID 15540201, PMID 16141072, PMID 12798037, PMID 17270021, PMID 18593906